Nicotinate and nicotinamide metabolism in Escherichia coli
Subsystem of Escherichia_coli_MG1655_HMOs (BioModels MODEL2405300001), a genome-scale metabolic model of Escherichia coli. It holds 19 reactions and 17 genes.
The model assigns no subsystems; reactions are grouped by the KEGG pathway of their KEGG reaction, so a group may be only a fragment of its pathway.

reaction | equation | compartment | EC | gene rule | PMID
6 hydroxynicotinic acid monooxygenase | 6-Hydroxynicotinate + 2 H+ + NADH + O2 => CO2 + 2,5-Dihydroxypyridine + H2O + NAD+ | cytosol | 1.14.13.114 | - | -
2 5 dihydroxypyridine dioxygenase | 2,5-Dihydroxypyridine + O2 => H+ + N-Formyl maleamic acid | cytosol | 1.13.11.9 | - | -
N Formyl maleate deformylase | H2O + N-Formyl maleamic acid => Formate + H+ + Maleamate | cytosol | 3.5.1.106 | - | -
Pyrazinamidase | H2O + Maleamate => Maleate + Ammonium | cytosol | 3.5.1.107 | - | -
Maleate cis trans isomerase | Maleate <=> Fumarate | cytosol | 5.2.1.1 | - | -
L-aspartate oxidase | L-Aspartate + O2 => Hydrogen peroxide + H+ + Iminoaspartate | cytosol | 1.4.3.16 | NP_417069.1 | -
Quinolinate synthase | Dihydroxyacetone phosphate + Iminoaspartate => 2 H2O + Phosphate + Quinolinate | cytosol | 2.5.1.72 | NP_415271.1 | -
Nicotinate-nucleotide diphosphorylase (carboxylating) | 2 H+ + 5-Phospho-alpha-D-ribose 1-diphosphate + Quinolinate => CO2 + Nicotinate D-ribonucleotide + Diphosphate | cytosol | 2.4.2.19 | NP_414651.1 | -
Nicotinate-nucleotide adenylyltransferase | ATP + H+ + Nicotinate D-ribonucleotide <=> Deamino-NAD+ + Diphosphate | cytosol | 2.7.7.1, 2.7.7.18 | NP_415172.1 | -
NAD synthase (nh3) | ATP + Deamino-NAD+ + Ammonium => AMP + H+ + NAD+ + Diphosphate | cytosol | 6.3.1.5, 6.3.5.1 | NP_416254.1 | -
NAD diphosphatase | H2O + NAD+ => AMP + 2 H+ + NMN | cytosol | 3.6.1.22, 3.6.1.9 | NP_416906.1 or YP_026280.1 | -
Nicotinamide-nucleotide adenylyltransferase | ATP + H+ + NMN => NAD+ + Diphosphate | cytosol | 2.7.7.1, 2.7.7.18 | NP_415172.1 or NP_418807.4 | -
Nicotinamide-nucleotide amidase | H2O + NMN => Ammonium + Nicotinate D-ribonucleotide | cytosol | 3.5.1.42 | NP_417180.1 | -
NAD kinase | ATP + NAD+ => ADP + H+ + NADP+ | cytosol | 2.7.1.23 | NP_417105.1 | -
NAD transhydrogenase | NAD+ + NADPH => NADH + NADP+ | cytosol | 1.6.1.1, 1.6.1.2, 1.6.1.3 | NP_418397.2 or (NP_416119.1 and NP_416120.1) | -
Nmn hydrolysis | H2O + NMN => Phosphate + N Ribosylnicotinamide | extracellular space | 3.1.3.-, 3.1.3.5 | NP_417245.1 | -
Nicotinamidase | H2O + Nicotinamide => Nicotinate + Ammonium | cytosol | 3.5.1.19 | NP_416282.4 or NP_417622.2 | -
Nicotinic acid mononucleotide pyrophosphorylase | ATP + H2O + Nicotinate + 5-Phospho-alpha-D-ribose 1-diphosphate => ADP + Nicotinate D-ribonucleotide + Phosphate + Diphosphate | cytosol | 6.3.4.21 | NP_415451.1 | -
Ribosylnicotinamide kinase | ATP + N Ribosylnicotinamide => ADP + H+ + NMN | cytosol | 2.7.1.22 | NP_418807.4 | -

Genes: NP_417069.1, NP_416906.1, YP_026280.1, NP_417105.1, NP_416254.1, NP_418397.2, NP_416119.1, NP_416120.1, NP_415451.1, NP_415172.1, NP_418807.4, NP_417180.1, NP_417245.1, NP_416282.4, NP_417622.2, NP_414651.1, NP_415271.1